Natural killer cell mediated cytotoxicity
Signed signalling graph, receptors to effectors. Organism: Homo sapiens.
Genes (134): ARAF, BID, BRAF, CASP3, CD244, CD247, CD48, CSF2, FAS, FASLG, FCER1G, FCGR3A, FCGR3B, FYN, GRB2, GZMB, HCST, HLA-A, HLA-B, HLA-C, HLA-E, HLA-G, HRAS, ICAM1, ICAM2, IFNA1, IFNA10, IFNA13, IFNA14, IFNA16, IFNA17, IFNA2, IFNA21, IFNA4, IFNA5, IFNA6, IFNA7, IFNA8, IFNAR1, IFNAR2, IFNB1, IFNG, IFNGR1, IFNGR2, ITGAL, ITGB2, KIR2DL1, KIR2DL2, KIR2DL3, KIR2DL4, KIR2DL5A, KIR2DS1, KIR2DS2, KIR2DS3, KIR2DS4, KIR2DS5, KIR3DL1, KIR3DL2, KLRC1, KLRC2, KLRC3, KLRC4-KLRK1, KLRD1, KLRK1, KRAS, LAT, LCK, LCP2, LOC102723407, MAP2K1, MAP2K2, MAPK1, MAPK3, MICA, MICB, NCR1, NCR2, NCR3, NFATC1, NFATC2, NRAS, PAK1, PIK3CA, PIK3CB, PIK3CD, PIK3CG, PIK3R1, PIK3R2, PIK3R3, PIK3R5, PLCG1, PLCG2, PPP3CA, PPP3CB, PPP3CC, PPP3R1, PPP3R2, PRKCA, PRKCB, PRKCG, PTK2B, PTPN11, PTPN6, RAC1, RAC2, RAC3, RAET1E, RAET1G, RAET1L, RAF1, SH2D1A, SH2D1B, SH3BP2, SHC1, SHC2, SHC3, SHC4, SOS1, SOS2, SYK, TNF, TNFRSF10A, TNFRSF10B, TNFRSF10C, TNFRSF10D, TNFSF10, TYROBP, ULBP1, ULBP2, ULBP3, VAV1, VAV2, VAV3, ZAP70

FYN activates (+) CD247 NCR3; CD247 NCR1; CD247 FCGR3A; FCER1G NCR3; FCER1G NCR1; FCER1G FCGR3A; TYROBP KLRD1 KLRC2; TYROBP NCR2; TYROBP KIR2DS2
FCER1G NCR1 activates (+) SYK; ZAP70
FCER1G NCR3 activates (+) SYK; ZAP70
CD247 NCR1 activates (+) SYK; ZAP70
CD247 NCR3 activates (+) SYK; ZAP70
LCK activates (+) TYROBP KLRD1 KLRC2; TYROBP NCR2; TYROBP KIR2DS2
TYROBP NCR2 activates (+) SYK; ZAP70
102723407 activates (+) CD247 FCGR3A; FCER1G FCGR3A
FCER1G FCGR3A (any of FCER1G, FCGR3A, FCGR3B) activates (+) SYK; ZAP70
CD247 FCGR3A (any of CD247, FCGR3A, FCGR3B) activates (+) SYK; ZAP70
HLA-E activates (+) TYROBP KLRD1 KLRC2; KLRD1 KLRC1
KLRD1 KLRC1 activates (+) PTPN11; PTPN6
TYROBP KLRD1 KLRC2 (any of TYROBP, KLRD1, KLRC2, KLRC3) activates (+) SYK; ZAP70
GZMB activates (+) BID; CASP3
CASP3 activates (+) Apoptosis
HLA-C activates (+) TYROBP KIR2DS2; KIR2DL1
KIR2DL1 (any of KIR2DL1, KIR2DL2, KIR2DL3, KIR2DL4, KIR2DL5A) activates (+) PTPN11; PTPN6
TYROBP KIR2DS2 (any of TYROBP, KIR2DS2, KIR2DS1, KIR2DS3, KIR2DS4, KIR2DS5) activates (+) SYK; ZAP70
ZAP70 activates (+) LAT; LCP2; PIK3R5; SHC2
SYK activates (+) LAT; LCP2; PIK3R5; SHC2
SHC2 (any of SHC2, SHC4, SHC3, SHC1) activates (+) GRB2
RAET1E (any of RAET1E, RAET1L, RAET1G) activates (+) KLRC4-KLRK1
KLRC4-KLRK1 (any of KLRC4-KLRK1, KLRK1) activates (+) Adaptive immunity
102723407 activates (+) FCGR3A
IFNA1 (any of IFNA1, IFNA2, IFNA4, IFNA5, IFNA6, IFNA7, IFNA8, IFNA10, IFNA13, IFNA14, IFNA16, IFNA17, IFNA21, IFNB1, IFNG) activates (+) IFNAR1
CD48 activates (+) CD244
CD244 activates (+) LAT; SH2D1B
LAT activates (+) GRB2; PLCG1
PLCG1 (any of PLCG1, PLCG2) activates (+) PRKCA; PPP3CA
PPP3CA (any of PPP3CA, PPP3CB, PPP3CC, PPP3R1, PPP3R2) activates (+) NFATC1
NFATC1 (any of NFATC1, NFATC2) activates (+) CSF2; TNF
PRKCA (any of PRKCA, PRKCB, PRKCG) activates (+) Apoptosis / Biological rhythms
ULBP3 (any of ULBP3, ULBP2, ULBP1) activates (+) HCST KLRC4-KLRK1
MICB activates (+) HCST KLRC4-KLRK1
MICA activates (+) HCST KLRC4-KLRK1
HCST KLRC4-KLRK1 (any of HCST, KLRC4-KLRK1, KLRK1) activates (+) SH3BP2 PLCG1; PIK3R5; GRB2
PIK3R5 (any of PIK3R5, PIK3CA, PIK3CB, PIK3CD, PIK3CG, PIK3R1, PIK3R2, PIK3R3) activates (+) RAC1; VAV3
SH3BP2 PLCG1 (any of SH3BP2, PLCG1, PLCG2) activates (+) VAV3
ICAM1 (any of ICAM1, ICAM2) activates (+) ITGB2 ITGAL
ITGB2 ITGAL activates (+) PTK2B; VAV3
PTK2B activates (+) RAC1
HLA-B activates (+) KIR3DL2
HLA-G activates (+) KIR3DL2
HLA-A activates (+) KIR3DL2
KIR3DL2 activates (+) PTPN11; PTPN6
HLA-B activates (+) KIR3DL1
KIR3DL1 activates (+) PTPN11; PTPN6
PTPN6 inhibits (-) LAT; LCP2; VAV3
PTPN11 inhibits (-) LAT; LCP2; VAV3
VAV3 (any of VAV3, VAV1, VAV2) activates (+) RAC1
RAC1 (any of RAC1, RAC2, RAC3) activates (+) PAK1
PAK1 activates (+) MAP2K1
LCP2 activates (+) GRB2
LAT activates (+) GRB2
GRB2 activates (+) SOS1
SOS1 (any of SOS1, SOS2) activates (+) HRAS
HRAS (any of HRAS, KRAS, NRAS) activates (+) ARAF
ARAF (any of ARAF, RAF1, BRAF) activates (+) MAP2K1
MAP2K1 (any of MAP2K1, MAP2K2) activates (+) MAPK1
MAPK1 (any of MAPK1, MAPK3) activates (+) IFNG; CSF2; TNF
IFNG activates (+) IFNAR1; IFNGR1
IFNGR1 (any of IFNGR1, IFNGR2) activates (+) FAS
IFNAR1 (any of IFNAR1, IFNAR2, IFNGR1, IFNGR2) activates (+) TNFSF10
TNFSF10 activates (+) TNFRSF10D
FASLG activates (+) FAS
FAS activates (+) Apoptosis
TNFRSF10D (any of TNFRSF10D, TNFRSF10C, TNFRSF10B, TNFRSF10A) activates (+) Apoptosis
ICAM1 (any of ICAM1, ICAM2) activates (+) ITGAL ITGB2
ITGAL ITGB2 activates (+) Cell adhesion